Conserved Pathways, Divergent Outcomes: A Cross-Species Genomic Perspective on the Cancer–Neurodegeneration Paradox
Conserved Pathways, Divergent Outcomes: A Cross-Species Genomic Perspective on the Cancer–Neurodegeneration Paradox. Bhargavi Rajarathinam, et al. Int J Mol Sci. 2026 Apr;27(7). PMC13073009, F6

Precision Modulation of Conserved Pathways Across Cancer and Neurodegeneration

Possible Homo sapiens genes, matched automatically to the figure's text: VDAC1, ATM, PIN1, MTOR
